Glycerophospholipid metabolism in Pseudomonas aeruginosa (strain UCBPP-PA14)

Class: Membrane lipid metabolism

Member: Glycerol-3-phosphate dehydrogenase [NAD(P)+], gene gpsA (PA14_43640), UniProt Q02K99, EC 1.1.1.94
  dihydroxyacetone phosphate + NADH + H(+) => sn-glycerol 3-phosphate + NAD(+) [RHEA:11092]
  dihydroxyacetone phosphate + NADPH + H(+) => sn-glycerol 3-phosphate + NADP(+) [RHEA:11096]
  Location: Cytoplasm
  Function: Catalyzes the reduction of the glycolytic intermediate dihydroxyacetone phosphate (DHAP) to sn-glycerol 3-phosphate (G3P), the key precursor for phospholipid synthesis.
  Evidence for the pathway: by sequence model
